Reaction: a monoglyceride + a fatty acid = a diglyceride + H2O
Not balanced or not checked.
Compounds:
- a monoglyceride (MNXM162272; metacycM:Monoacylglycerols)
- a fatty acid (MNXM739618; metacycM:Fatty-Acids), CO2*, charge -1, SMILES [*]C(=O)[O-]
- a diglyceride (MNXM743879; metacycM:Diacylglycerides), C3H5O3*3, charge 0, SMILES [*]OCC(CO[*])O[*]
- H2O (WATER; mnx:WATER), H2O, charge 0, SMILES [H]O[H]

The same reaction in each source database:
- MetaCyc: a diglyceride + H2O => a monoglyceride + a fatty acid + H+

Names: hormone-sensitive lipase
EC numbers: 3.1.1.79 (hormone-sensitive lipase)
Source identifiers: MetaCyc RXN-19279
MetaNetX MNXR164254
